SynGO synapse annotation of Syn1
GO-CAM causal activity model. Organism: Rattus norvegicus.
Rationale: Figure 5: VPS45 is enriched in the docked synaptic vesicle fraction. 24/10/2017 Pim - Authors note; "Proteins with an iTRAQ ratio of more than 2.5 are considered to be significantly enriched in the docked synaptic vesicle fraction." - Based on the known lipid binding domain of the protein, the "extrinsic component of ... membrane" term was chosen.. Experimental description: Result section, First sentence: To isolate docking complexes from RAT brain, we first prepared synaptosomes and subjected them to limited proteolysis to dissociate pre- and postsynaptic membranes
Gene products: Syn1

Annotated activities:
1. activity of Syn1 [cell fractionation, mass spectrometry: PMID 23622064]
   occurs in: extrinsic component of synaptic vesicle membrane (part of cerebral hemisphere) [PMID 23622064]